# yfnE to yfnD operon

Organism: Bacillus subtilis 168
Source: SubtiWiki

Genes in order:
1. yfnE (BSU_07300): unknown
2. yfnD (BSU_07310): unknown

Activated by: gerE
Sigma factor: sigE, sigK
